A human gene variant entry

Variations:
- mutations; OmimVar: 190020

Networks:
- MAPK signaling (nt06526)
- PI3K signaling (nt06530)

Diseases:
- Costello syndrome (H01747)
- Epidermal nevus (H02627)

This variant is HRAS mutation.
KEGG variant 3265v3, Homo sapiens
Type: Gain of function
Gene: HRAS  HRas proto-oncogene, GTPase

References:
- Rauen KA. Defining RASopathy. Dis Model Mech 15:274193 (2022) doi:10.1242/dmm.049344
- Tartaglia M et al. The molecular genetics of RASopathies: An update on novel disease genes and new disorders. Am J Med Genet C Semin Med Genet 190:425-439 (2022) doi:10.1002/ajmg.c.32012
- Asch S and Sugarman JL. Epidermal nevus syndromes: New insights into whorls and swirls. Pediatr Dermatol 35:21-29 (2018) doi:10.1111/pde.13273
